Organisms with evidence: Pseudomonas oleovorans
Source: MetaCyc

Reactions in order:
1. NADH + 2 oxidized rubredoxin => NAD+ + 2 reduced rubredoxin + H+ (EC 1.18.1.1)
   enzyme: rubredoxin-NAD+ reductase [Pseudomonas oleovorans], encoded by alkT (P17052); cofactors: FAD; inhibited by Ag+, p-mercuribenzoate, tetrodotoxin, NAD+, mersalyl acid, thio-NAD, NADPH; located in cytosol
   enzyme: rubredoxin-NAD+ reductase [Clostridium acetobutylicum], encoded by nror
2. octane + oxygen + 2 reduced rubredoxin + 2 H+ => 1-octanol + H2O + 2 oxidized rubredoxin (EC 1.14.15.3)
   enzyme: alkane hydroxylase [Mycobacterium tuberculosis], encoded by rubB (I6YFL7) + alkB (O05895); located in inner membrane (sensu Actinobacteria)
   enzyme: alkane hydroxylase [Pseudomonas oleovorans], encoded by alkB (P12691) + alkG (P00272) + alkT (P17052); cofactors: Fe2+; located in inner membrane (sensu Gram-negative Bacteria)
3. 1-octanol + an oxidized unknown electron carrier <=> 1-octanal + a reduced unknown electron carrier (EC 1.1.99.-)
   enzyme: octanol dehydrogenase [Pseudomonas oleovorans], encoded by alkJ (Q00593); located in inner membrane (sensu Gram-negative Bacteria)
4. 1-octanal + NAD+ + H2O => octanoate + NADH + 2 H+ (EC 1.2.1.3)
   enzyme: 4-trimethylaminobutyraldehyde dehydrogenase [Homo sapiens], encoded by ALDH9A1 (P49189)
   enzyme: aldehyde dehydrogenase, gene not recorded
   enzyme: octanal dehydrogenase [Homo sapiens], encoded by ALDH3A2 (P51648); located in peroxisomal membrane, endoplasmic reticulum
   enzyme: 1-octanal dehydrogenase (NAD+) [Pseudomonas oleovorans], encoded by alkH (P12693)
5. octanoate + ATP + coenzyme A => octanoyl-CoA + AMP + diphosphate (EC 6.2.1.2, 6.2.1.3)
   enzyme: acyl-CoA synthetase [Saccharomyces cerevisiae], encoded by FAA2 (YER015W); located in peroxisomal membrane
   enzyme: short chain fatty acid CoA ligase, gene not recorded
   enzyme: octanoyl-CoA synthetase [Pseudomonas oleovorans], encoded by alkK (Q00594); located in cytosol
   enzyme: octanoyl-CoA ligase [Oryza sativa], encoded by FACL

Genes (12): alkT, nror, rubB, alkB, alkG, alkJ, ALDH9A1, ALDH3A2, alkH, FAA2, alkK, FACL

The pathway described above is: octane oxidation

Identifier: P221-PWY
Pathway class: Degradation/Utilization/Assimilation - Other
Linked pathways: octanoyl-CoA -> fatty acid beta-oxidation I (generic)
Expected taxonomic range: Fungi; Bacteria
Key reactions: alkane hydroxylase
References: PMID 4515610, 7592483, 16560407, 4403503, 1453953, 7532480

Summary:
Studies have shown that the capacity to use hydrocarbons as sole carbon and energy source is very common, and not restricted to any particular group of microorganisms. Examples were found in a wide range of prokaryotic and eukaryotic genera including Gram-negative and Gram-positive bacteria, yeasts, fungi, and even some achlorophyllous algae [PMID 7532480]. One of these organisms is the Gram negative bacterium Pseudomonas oleovorans, isolated from machine shop cutting oil [PMID 16560407], which can grow on intermediate chain length n-alkanes (C6 to C12). This pathway describes the oxidation of n-octane by this organism.

The key enzyme in this pathway is the alkane hydroxylase system, which is encoded by the OCT plasmid [PMID 4515610]. The alkane hydroxylase system system introduces molecular oxygen in the terminal carbon atom of the hydrocarbons at the expense of NADH [PMID 4403503] to yield primary alcohols [PMID 7592483]. It is composed of three components - a alkane 1-monooxygenase, a rubredoxin 2, and a rubredoxin-NAD(+) reductase. The NADH-dependent rubredoxin-NAD(+) reductase transfers the electrons from NADH, via the electron carrier rubredoxin 2, to the monooxygenase, which reduces the other oxygen atom.

The product of the hydroxylase system, 1-octanol, is then further catabolized by an octanol dehydrogenase, an aldehyde dehydrogenase and an medium-chain acyl-CoA synthetase. The final product, octanoyl-CoA, enters the β-oxidation-cycle, and can be utilized as a carbon and energy source [PMID 1453953, 7532480].
